Sorbitol dehydrogenase (SORD, UniProt Q00796)

Organism: Homo sapiens
Cofactors: 4 Zinc (II) ion
EC: 1.1.1.14
Copies in the complex: 4

Function
Converts sorbitol to fructose. Part of the polyol pathway that plays an important role in sperm physiology. May play a role in the sperm motility by providing an energetic source for sperm (By similarity).

Reactions catalysed
Sorbitol + NAD <=> D-Fructose + NADH